Galactose metabolism in Streptomyces lividans

Class: Carbohydrate metabolism

Member: UDP-glucose 4-epimerase, gene galE, UniProt P13226, EC 5.1.3.2
  UDP-alpha-D-glucose = UDP-alpha-D-galactose [RHEA:22168]
  Cofactors: NAD(+)
  Function: Involved in the metabolism of galactose. Catalyzes the conversion of UDP-galactose (UDP-Gal) to UDP-glucose (UDP-Glc) through a mechanism involving the transient reduction of NAD (By similarity).
Member: Galactokinase, gene galK, UniProt P13227, EC 2.7.1.6
  alpha-D-galactose + ATP = alpha-D-galactose 1-phosphate + ADP + H(+) [RHEA:13553]
  Location: Cytoplasm
  Evidence for the pathway: by sequence model
Member: Galactose-1-phosphate uridylyltransferase, gene galT, UniProt P13212, EC 2.7.7.12
  alpha-D-galactose 1-phosphate + UDP-alpha-D-glucose = alpha-D-glucose 1-phosphate + UDP-alpha-D-galactose [RHEA:13989]
  Cofactors: Zn(2+)
